Curated chemical-gene interactions, Comparative Toxicogenomics Database
Organism: Homo sapiens

The compound results in increased activity of protein:
- GPR55 (PMID 17704827)

Effects on cell and tissue processes:
- the compound results in increased large conductance calcium-activated potassium channel activity, in Human Umbilical Vein Endothelial Cells, Cell Line (PMID 29355732)
- the compound results in increased membrane hyperpolarization, in Human Umbilical Vein Endothelial Cells, Cell Line (PMID 29355732)
- AM 251 inhibits the reaction [the compound results in increased membrane hyperpolarization], in Human Umbilical Vein Endothelial Cells, Cell Line (PMID 29355732)
- Rimonabant inhibits the reaction [the compound results in increased membrane hyperpolarization], in Human Umbilical Vein Endothelial Cells, Cell Line (PMID 29355732)

Compound: 4-(3-3,4-p-menthadien-(1,8)-yl)olivetol (MeSH C479832)
